# MED6 (mediator complex subunit 6)

Organism: Homo sapiens
Source: CollecTRI2
Regulator class: transcription cofactor
Content: signed links from curated resources and from text mining of abstracts (ExTRI2); counts in brackets are statements of an increase or a decrease

Activated targets (1):
- ABCB1 (ATP binding cassette subfamily B member 1): ExTRI2; PMID 33948561

Repressed targets (2):
- PLIN2 (perilipin 2): ExTRI2; PMID 37983968
- DGAT1 (diacylglycerol O-acyltransferase 1): ExTRI2; PMID 37983968

Targets with no sign in the literature, given a positive sign by the database's default rules (1):
- FABP4 (fatty acid binding protein 4): ExTRI2; PMID 20194623
